4-ipomeanol
Mus musculus, Comparative Toxicogenomics Database, MeSH C001470

Interactions in context:
- CYP4B1 gene mutant form results in decreased susceptibility to 4-ipomeanol (PMID 23748241)
- CYP4B1 protein results in increased susceptibility to and results in increased metabolism of and results in increased activity of 4-ipomeanol (PMID 23748241)
